Organism: Aspergillus flavus NRRL3357
Core enzymes: PKS-NRPS

Genes, in cluster order
- lepI (G4B84_010000; XP_041149537.1; 381 aa, -): SAM-dependent hetero Diels-Alderase LepI
- lepH (G4B84_010001; XP_041149538.1; 507 aa, +): cytochrome P450 monooxygenase LepH
- lepG (G4B84_010002; XP_041149539.1; 357 aa, -): trans-acting enoylreductase LepG
- lepF (G4B84_010003; XP_041149540.1; 361 aa, +): short-chain dehydrogenase/reductase LepF
- lepE (G4B84_010004; XP_041149541.1; 828 aa, -): transcription factor LepE
- lepD (G4B84_010005; XP_041149542.1; 508 aa, +): cytochrome P450 monooxygenase LepD
- lepC (G4B84_010006; XP_041149543.1; 429 aa, -): major facilitator superfamily transporter LepC
- lepB (G4B84_010007; XP_041149544.1; 705 aa, +): transcription factor LepB
- G4B84_010008 (XP_041149545.1; 89 aa, -): hypothetical protein G4B84_010008
- lepA (G4B84_010009; XP_041149546.1; 3946 aa, +): polyketide synthase-nonribosomal peptide synthetase LepA

References: PMID 26051490, doi:10.1016/j.fgb.2015.05.010

The cluster makes leporin B (FunBGCs FBGC00272).